Escherichia coli K-12 MG1655: enzymatic reactions outside pathways, EC 1.11

Source: EcoCyc

Reactions:
- a reduced thioredoxin + hydrogen peroxide => an oxidized thioredoxin + 2 H2O (EC 1.11.1.24; RXN0-267)
   enzyme: thioredoxin peroxidase, encoded by btuE (b1710); evidence: experimental, PMID 20621065
- hydrogen peroxide + 2 glutathione => glutathione disulfide + 2 H2O (EC 1.11.1.9; GLUTATHIONE-PEROXIDASE-RXN)
   enzyme: glutathione peroxidase, encoded by btuE (b1710); evidence: experimental, PMID 20621065
- 6-decylubiquinol + hydrogen peroxide <=> 6-decylubiquinone + 2 H2O (EC 1.11.1; RXN-19777)
   enzyme: quinol:hydrogen peroxide oxidoreductase, encoded by cydH (b4602) + cydX (b4515) + cydB (b0734) + cydA (b0733); cofactors: heme d, heme b; inhibited by 2-n-heptyl-4-hydroxyquinoline-N-oxide, nitric oxide; Km 6-decylubiquinone 72 µM, hydrogen peroxide 6600 µM; kcat hydrogen peroxide 101 /s; evidence: experimental, PMID 27279363
- a reduced electron acceptor + hydrogen peroxide => an oxidized electron acceptor + 2 H2O (EC 1.11.1.21; RXN-8667)
   enzyme: hydroperoxidase, encoded by katG (b3942); cofactors: ferroheme b; inhibited by dianisidine; Km hydrogen peroxide 830 µM; kcat a reduced electron acceptor 17000 /s; evidence: experimental, PMID 3886630, 2223011, 10801338, 15147967, 18413236, 18178143, 3019370. Note: The enzyme was first purified from E. coli B [PMID 374409].  Detailed kinetic analysis over a range of pH values is reported in [PMID 18413236].
- an ubiquinol + hydrogen peroxide [out] => an ubiquinone + 2 H2O [out] (EC 1.11.1; RXN-19778; location: inner membrane (sensu Gram-negative Bacteria))
   enzyme: ubiquinol:hydrogen peroxide oxidoreductase, encoded by cydH (b4602) + cydX (b4515) + cydB (b0734) + cydA (b0733); cofactors: heme d, heme b; evidence: experimental, PMID 27279363
- benzene-1,4-diol + hydrogen peroxide <=> 1,4-benzoquinone + 2 H2O (EC 1.11.1; RXN-19775)
   enzyme: hydroquinone:hydrogen peroxide oxidoreductase, encoded by ccp (b3518); Km hydrogen peroxide 600 µM; kcat hydrogen peroxide 19 /s; evidence: experimental, PMID 29550214
- Reactive blue 5 + 2 hydrogen peroxide => phthalate + 2,2'-disulfonyl azobenzene + 3-[(4-amino-6-chloro-1,3,5-triazin-2-yl)amino]benzenesulfonate + 2 H2O + 2 H+ (EC 1.11.1.19; RXN-11813)
   enzyme: dye-decolorizing peroxidase, encoded by yfeX (b2431); cofactors: heme; evidence: experimental, PMID 28109884, 22068980
- menadiol + hydrogen peroxide <=> menadione + 2 H2O (EC 1.11.1; RXN-19776)
   enzyme: menadiol:hydrogen peroxide oxidoreductase, encoded by ccp (b3518); Km hydrogen peroxide 1800 µM; kcat hydrogen peroxide 13 /s; evidence: experimental, PMID 29550214
- an organic hydroperoxide + NADH + H+ => an alcohol + H2O + NAD+ (EC 1.11.1.26; R4-RXN)
   enzyme: alkyl hydroperoxide reductase, encoded by ahpF (b0606) + ahpC (b0605); cofactors: FAD; activated by ammonium sulfate; evidence: experimental, PMID 11717276, 11717277, 25372677, 25193562, 26584540
- a reduced thioredoxin + an organic hydroperoxide => an oxidized thioredoxin + H2O + an alcohol (EC 1.11.1.24; 1.11.1.15-RXN)
   enzyme: peroxiredoxin, encoded by osmC (b1482); evidence: experimental, PMID 14627744, 20463026
   enzyme: lipid hydroperoxide peroxidase, encoded by tpx (b1324); Km cumene hydroperoxide 9.1 µM, a reduced thioredoxin 22.5 µM, hydrogen peroxide 1730 µM; evidence: experimental, PMID 7499381, 12514184. Note: The enzyme was first shown to be active with H2O2 and alkyl hydroperoxides, with t-butyl hydroperoxide appearing to be the better substrate [PMID 7499381]. The KM for cumene hydroperoxide is 9.1 µM, while the KM for H2O2 is 1730 µM [PMID 12514184].
   enzyme: thiol peroxidase, encoded by bcp (b2480); Km cumene hydroperoxide 99.5 µM, hydrogen peroxide 76.1 µM, tertiary butyl hydroperoxide 37.4 µM, (11S)-11-hydroperoxylinoleate 11.7 µM; evidence: experimental, PMID 10644761, 21910476. Note: The interaction of the enzyme with Trx1 is not saturable [PMID 21910476].
